Enzyme: gluconate dehydratase
EC 4.2.1.39
Class: Lyases > Carbon-oxygen lyases > Hydro-lyases
Systematic name: D-gluconate hydro-lyase (2-dehydro-3-deoxy-D-gluconate-forming)
Also called: D-gluconate dehydratase; D-gluconate hydro-lyase

Reaction:
* D-gluconate = 2-dehydro-3-deoxy-D-gluconate + H2O

Reactions in KEGG:
* D-Gluconic acid <=> 2-Dehydro-3-deoxy-D-gluconate + H2O (R01538)

Substrates:
* D-gluconate

Products:
* 2-dehydro-3-deoxy-D-gluconate; H2O

Pathways:
* Pentose phosphate pathway (map00030)
* Metabolic pathways (map01100)
* Microbial metabolism in diverse environments (map01120)

Comment:
* The enzyme shows no activity with D-galactonate [2]. cf. EC 4.2.1.140, gluconate/galactonate dehydratase.

History:
* EC 4.2.1.39 created 1972

References:
* Andreesen JR and Gottschalk G. The occurrence of a modified Entner-doudoroff pathway in Clostridium aceticum. Arch Mikrobiol 69:160-70 (1969) PMID:5383859
* Bender R and Gottschalk G. Purification and properties of D-gluconate dehydratase from Clostridium pasteurianum. Eur J Biochem 40:309-21 (1973) PMID:4772682
